Automatic matches of the figure's words to Homo sapiens gene names (unchecked): EGFR, ALK, ROS1, RET, NTRK1, KRAS, PTEN, BRAF, MTOR, CCND1, CCND2, CCNE1, CDK4, CDK6, TP53, RB1

Caption: EGFR signaling pathway and EGFR-TKIs’ resistance mechanism
Paper: The Resistance to EGFR-TKIs in Non-Small Cell Lung Cancer: From Molecular Mechanisms to Clinical Application of New Therapeutic Strategies. Carmelo Laface, et al. Pharmaceutics. 2023 Jun;15(6). PMC10302309, F2
Pathway figure: Resistance to EGFR-TKIs in Non-Small Cell Lung Cancer: From Molecular Mechanisms to Clinical Application of New Therapeutic Strategies
